Downregulation of ERBB2:ERBB3 signaling

Organism: Homo sapiens
Source: Reactome R-HSA-1358803

Part of: Downregulation of ERBB2 signaling

Level of plasma membrane ERBB3 is regulated by E3 ubiquitin ligase RNF41 (also known as NRDP1), which binds and ubiquitinates both inactive and activated ERBB3, targeting it for degradation (Cao et al. 2007). RNF41 is subject to self-ubiquitination which keeps its levels low when ERBB3 is not stimulated, and preserves ERBB3 expression on the cell surface (Qiu et al. 2002). Self-ubiquitination of RNF41 is reversible, through the action of ubiquitin protease USP8, an enzyme stabilized by AKT-mediated phosphorylation. Therefore, activation of AKT by ERBB2:ERBB3 signaling leads to phosphorylation of USP8 (Cao et al. 2007), which increases level of RNF41 through deubiquitination, and results in degradation of activated ERBB3 (Cao et al. 2007) - a negative feedback loop of ERBB3 signaling. Downregulation of EGFR and ERBB4 signaling is explained in pathways Signaling by EGFR and Signaling by ERBB4.

Steps in order:

(1) Phosphorylation of USP8 by P-AKT
Activated AKT phosphorylates USP8, thereby stabilizing it and allowing it to deubiquitinate NRDP1, which results in increased NRDP1 level and downregulation of ERBB3. This represents a negative feedback loop in ERBB3-mediated signaling.
Equation: ATP + USP8 => p-USP8 + ADP
Takes place in: cytosol
Catalysed by: Active AKT, protein serine/threonine kinase activity (active unit: Active AKT) (EC 2.7.11.-)
Where:
  p-USP8: with O-phospho-L-threonine at 945
  Active AKT = any of p-T308,S473-AKT1, p-T309,S474-AKT2, p-T305,S472-AKT3
  p-T308,S473-AKT1: with O-phospho-L-threonine at 308, O-phospho-L-serine at 473
  p-T309,S474-AKT2: with O-phospho-L-threonine at 309, O-phospho-L-serine at 474
  p-T305,S472-AKT3: with O-phospho-L-threonine at 305, O-phospho-L-serine at 472
Evidence (PubMed): 17210635
Follows, from another pathway: PDPK1 phosphorylates AKT at T308 (in SARS-CoV-2 targets host intracellular signalling and regulatory pathways)
Leads to: step 3

(2) Self-ubiquitination of RNF41
RNF41 is able to self-ubiquitinate, which keeps its levels low when ERBB3 is unstimulated.
Equation: RNF41 + ubiquitin => Ub-RNF41
Takes place in: cytosol
Catalysed by: RNF41, ubiquitin-protein transferase activity (EC 6.3.2.19)
Where:
  ubiquitin = any of RPS27A(1-76), UBA52(1-76), UBB(1-76), UBB(77-152), UBB(153-228), UBC(1-76), UBC(77-152), UBC(153-228), UBC(229-304), UBC(305-380), UBC(381-456), UBC(457-532), UBC(533-608), UBC(609-684)
  Ub-RNF41 = complex of RNF41, ubiquitin
Evidence (PubMed): 12411582
Leads to: step 3

(3) Ubiquitinated RNF41 binds P-USP8
Ubiquitinated RNF41 binds deubiquitinating enzyme USP8, previously activated by phosphorylation on threonine residue T945.
Equation: p-USP8 + Ub-RNF41 => Ub-RNF41:p-USP8
Takes place in: cytosol
Where:
  Ub-RNF41:p-USP8 = complex of p-USP8, Ub-RNF41
Evidence (PubMed): 17210635
Leads to: step 4

(4) Deubiquitination of RNF41 by P-USP8
Phosphorylated USP8 deubiquitinates RNF41 and increases RNF41 level in the cell.
Equation: Ub-RNF41:p-USP8 => p-USP8 + RNF41 + ubiquitin
Takes place in: cytosol
Catalysed by: Ub-RNF41:p-USP8, cysteine-type deubiquitinase activity (EC 3.4.19.12)
Evidence (PubMed): 17210635

(5) RNF41 binds neuregulin-activated ERBB3
In addition to regulating the level of unstimulated ERBB3, ubiquitin ligase RNF41 is able to interact with neuregulin-activated ERBB3.
Equation: RNF41 [cytosol] + Phosphorylated ERBB2:ERBB3 heterodimers [plasma membrane] => NRG1/2:p-10Y-ERBB3:p-ERBB2:RNF41 [plasma membrane]
Where:
  Phosphorylated ERBB2:ERBB3 heterodimers = any of NRG1/2:p-10Y-ERBB3:p-Y-ERBB2, NRG1/2:p-10Y-ERBB3:p-Y,877-ERBB2
  NRG1/2:p-10Y-ERBB3:p-Y-ERBB2 = complex of p-Y-ERBB2, NRG1/2:p-10Y-ERBB3
  p-Y-ERBB2: with O4'-phospho-L-tyrosine
  NRG1/2:p-10Y-ERBB3 = complex of NRG1/2, p-ERBB3
  NRG1/2 = any of NRG2, NRG1
  NRG1 = any of NRG1, NRG1-10
  p-ERBB3: with O4'-phospho-L-tyrosine at 1328, O4'-phospho-L-tyrosine at 1054, O4'-phospho-L-tyrosine at 1197, O4'-phospho-L-tyrosine at 1199, O4'-phospho-L-tyrosine at 1222, O4'-phospho-L-tyrosine at 1224, O4'-phospho-L-tyrosine at 1260, O4'-phospho-L-tyrosine at 1262, O4'-phospho-L-tyrosine at 1276, O4'-phospho-L-tyrosine at 1289
  NRG1/2:p-10Y-ERBB3:p-Y,877-ERBB2 = complex of NRG1/2:p-10Y-ERBB3, p-Y,Y877-ERBB2
  p-Y,Y877-ERBB2: with O4'-phospho-L-tyrosine, O4'-phospho-L-tyrosine at 877
  NRG1/2:p-10Y-ERBB3:p-ERBB2:RNF41 = complex of RNF41, Phosphorylated ERBB2:ERBB3 heterodimers
Evidence (PubMed): 17210635
Follows, from another pathway: Trans-autophosphorylation of p-Y877-ERBB2 heterodimers (in Signaling by ERBB2); Trans-autophosphorylation of ERBB2 heterodimers (in Signaling by ERBB2)
Leads to: step 6

(6) RNF41 ubiquitinates activated ERBB3
RNF41 ubiquitinates activated ERBB3, thereby downregulating ERBB3-mediated signaling. This reaction is part of a negative feedback loop in ERBB2:ERBB3 signaling.
Equation: NRG1/2:p-10Y-ERBB3:p-ERBB2:RNF41 [plasma membrane] + ubiquitin [cytosol] => NRG1/2:Ub-p-10Y-ERBB3:p-ERBB2 [plasma membrane] + RNF41 [cytosol]
Catalysed by: NRG1/2:p-10Y-ERBB3:p-ERBB2:RNF41 [plasma membrane], ubiquitin-protein transferase activity (EC 6.3.2.19)
Where:
  NRG1/2:Ub-p-10Y-ERBB3:p-ERBB2 = complex of Phosphorylated ERBB2:ERBB3 heterodimers, ubiquitin
Evidence (PubMed): 17210635

(7) ERBB3 binds RNF41 ubiquitin ligase
RNF41 ubiquitin ligase is able to bind unstimulated ERBB3.
Equation: RNF41 [cytosol] + ERBB3-1 [plasma membrane] => ERBB3:RNF41 [plasma membrane]
Where:
  ERBB3:RNF41 = complex of RNF41, ERBB3-1
Evidence (PubMed): 17210635
Leads to: step 8

(8) RNF41 ubiquitinates ERBB3
RNF41 ubiquitinates unstimulated ERBB3, targeting it for degradation and regulating ERBB3 level in the cell.
Equation: ERBB3:RNF41 [plasma membrane] + ubiquitin [cytosol] => RNF41 [cytosol] + Ub-ERBB3 [plasma membrane]
Catalysed by: ERBB3:RNF41 [plasma membrane], ubiquitin-protein transferase activity (EC 6.3.2.19)
Where:
  Ub-ERBB3 = complex of ERBB3-1, ubiquitin
Evidence (PubMed): 17210635

Participating genes (13): AKT1, AKT2, AKT3, ERBB2, ERBB3, NRG1, NRG2, RNF41, RPS27A, UBA52, UBB, UBC, USP8